Drug: Hyaluronate sodium (USAN)
KEGG drug D03354
Also called: Purified sodium hyaluronate (JP18); Sodium hyaluronate (JAN); Legend (TN)

## Properties
- Formula: (C14H20NO11. Na)n

## Efficacy
- Joint function improving agent, Keratoconjunctival protection, Ophthalmic surgery adjunct

## Classification
- Anatomical Therapeutic Chemical (ATC) classification > D DERMATOLOGICALS > D03 PREPARATIONS FOR TREATMENT OF WOUNDS AND ULCERS > D03A CICATRIZANTS > D03AX Other cicatrizants > D03AX05 Hyaluronic acid
- Anatomical Therapeutic Chemical (ATC) classification > M MUSCULO-SKELETAL SYSTEM > M09 OTHER DRUGS FOR DISORDERS OF THE MUSCULO-SKELETAL SYSTEM > M09A OTHER DRUGS FOR DISORDERS OF THE MUSCULO-SKELETAL SYSTEM > M09AX Other drugs for disorders of the musculo-skeletal system > M09AX01 Hyaluronic acid
- Anatomical Therapeutic Chemical (ATC) classification > R RESPIRATORY SYSTEM > R01 NASAL PREPARATIONS > R01A DECONGESTANTS AND OTHER NASAL PREPARATIONS FOR TOPICAL USE > R01AX Other nasal preparations > R01AX09 Hyaluronic acid
- Anatomical Therapeutic Chemical (ATC) classification > S SENSORY ORGANS > S01 OPHTHALMOLOGICALS > S01K SURGICAL AIDS > S01KA Viscoelastic substances > S01KA01 Hyaluronic acid
- USP drug classification > Analgesics > Nonsteroidal Anti-inflammatory Drugs > Hyaluronate
- Therapeutic category of drugs in Japan > 1  Agents affecting nervous system and sensory organs > 13  Agents affecting sensory organs > 131  Ophthalmic agents > 1319  Others
- Therapeutic category of drugs in Japan > 3  Agents affecting metabolism > 39  Other agents affecting metabolism > 399  Miscellaneous > 3999  Others
- Risk category of Japanese OTC drugs > Second-class OTC drugs > Inorganic and organic chemicals > Purified sodium hyaluronate
- Risk category of Japanese OTC drugs > Third-class OTC drugs > Inorganic and organic chemicals > Hyaluronic acid
- Drugs listed in the Japanese Pharmacopoeia > Chemicals
- Rx-to-OTC switch list in Japan [br08314.html]

## Comment
- Therapeutic category: 1319 3999
- ATC code: D03AX05 M09AX01 R01AX09 S01KA01
- Chemical structure group: DG00380
- Product (DG00380): D03354<JP>
- Product (mixture): D07632<JP>

## Cross-references
- CAS: 9067-32-7
- PubChem: 17397503
- NIKKAJI: J209.199B
